Reaction: 1'-Hydroxy-gamma-carotene <=> 1'-Hydroxy-gamma-carotene glucoside
KEGG reaction R07546

[Equation]
1'-Hydroxy-gamma-carotene <=> 1'-Hydroxy-gamma-carotene glucoside

[Compounds]
* 1'-Hydroxy-gamma-carotene (C15859, C40H58O)
* 1'-Hydroxy-gamma-carotene glucoside (C15861, C46H68O6)

[Substrate-product pairs]
* 1'-Hydroxy-gamma-carotene / 1'-Hydroxy-gamma-carotene glucoside (RC00262)

[Pathways]
* Carotenoid biosynthesis (map00906)
* Biosynthesis of secondary metabolites (map01110)

[Orthologs]
* chlorobactene glucosyltransferase (cruC, K14597)
